Relations of Homo sapiens LRP3 in Comparative Toxicogenomics Database, through Pathway Commons
Gene-to-gene relations here were derived automatically, often by joining two papers through a shared chemical. They need not mean that one gene acts on the other.

LRP3 has its expression controlled by TGFB1 [PMID 30165855].
LRP3 is affected by 17beta-estradiol [PMID 30165855]; 2,2',4,4'-Tetrabromodiphenyl ether [PMID 19095052]; 2,3,7,8-tetrachlorodibenzodioxine [PMID 16704738, 20959002, 21215274, 21724226]; 2-methylcholine [PMID 21179406]; Arsenic [PMID 32525701]; CGP 52608 [PMID 28238834]; N(alpha)-methyl-L-tryptophan [PMID 31054353]; aristolochic acid A [PMID 33212167]; benzo[a]pyrene [PMID 27901495]; butanal [PMID 26079696]; cadmium dichloride [PMID 26472689]; cisplatin [PMID 27392435]; copper(II) sulfate [PMID 19549813]; doxorubicin [PMID 29803840]; fulvestrant [PMID 31601247]; malathion [PMID 37047231]; temozolomide [PMID 31758290]; valproic acid [PMID 29154799]; zoledronic acid [PMID 24714768].
LRP3 is in a complex with RORA.